7-hydroxymitragynine
Mus musculus, Comparative Toxicogenomics Database, MeSH C482678

7-hydroxymitragynine binds to protein:
- Oprk1, Oprm1 (PMID 27192616)

Interactions in context:
- 7-hydroxymitragynine binds to and affects the activity of OPRD1 protein (PMID 27192616)

Effects on cell and tissue processes:
- 7-hydroxymitragynine affects smooth muscle contraction, in Vas Deferens (PMID 24345467)
